Pathway figure: Comparison of the pathway structures influencing the temporal response of salicylate and jasmonate defence hormones in Arabidopsis thaliana
Paper: Comparison of the pathway structures influencing the temporal response of salicylate and jasmonate defence hormones in Arabidopsis thaliana. Erin A. Stroud, et al. Front Plant Sci. 2022;13:952301. PMC9504473, F2
Automatic matches of the figure's words to Homo sapiens gene names (unchecked): DAD1, AOC1, ABCD1

Caption: Arabidopsis thaliana jasmonic acid network map. The jasmonic acid defence network is initiated with the induction of genes involved in hormone biosynthesis (blue boxes). Once jasmonic acid has been produced, genes involved in the modification of jasmonic acid (orange boxes) alter hormone structure. The production of metabolically active jasmonic acid induces the expression of early (green boxes) and late (purple boxes) responsive genes. Regulatory genes (red boxes) modify the activity of genes involved at each stage of the signaling cascade. The intracellular location of the components of the signaling pathway are indicated by bold text. Connections between genes are indicated by arrows whereby black arrow indicate positive interactions (upregulation) and red arrows indicate negative interactions (downregulation). While additional members of the pathway are known, only genes mentioned in this review are included in the network map.
